UMP biosynthesis via salvage pathway in Limosilactobacillus fermentum (strain NBRC 3956 / LMG 18251) (Lactobacillus fermentum)

Class: Pyrimidine metabolism

Sub-pathway: UMP from uracil
Step 1 of 1: Uracil phosphoribosyltransferase, gene upp (LAF_0431), UniProt B2GAT5, EC 2.4.2.9
  UMP + diphosphate = 5-phospho-alpha-D-ribose 1-diphosphate + uracil [RHEA:13017]
  Cofactors: Mg(2+)
  Regulation: Allosterically activated by GTP.
  Evidence for the pathway: by sequence model
